Reaction: 6-Oxo-2-hydroxy-7-(4'-chlorophenyl)-3,8,8,8-tetrachloroocta-2E,4E- dienoate + H(+) = 2,3-dihydroxy-DDT + O2
Mass and charge balanced.

The same reaction in each source database:
- ModelSEED: O2 + 2,3-Dihydroxy DDT = H+ + 6-Oxo-2-hydroxy-7-(4'-chlorophenyl)-3,8,8,8-tetrachloroocta-2E,4E- dienoate

Names: R05257
EC numbers: 1.13.11.-
Source identifiers: ModelSEED rxn03570
MetaNetX MNXR195822
